ABHD5: pathway-derived functional interactions
Reactome functional interaction network. Organism: Homo sapiens.

- ABHD5 is functionally linked, without direction, to [same complex] PLIN1.